CDP-glucose 4,6-dehydratase
KEGG ortholog K01709
Symbol: rfbG
EC: 4.2.1.45

## Reactions catalysed
- CDP-glucose <=> CDP-4-dehydro-6-deoxy-D-glucose + H2O (R02426)

## Pathways
- O-Antigen nucleotide sugar biosynthesis (map00541)
- Metabolic pathways (map01100)
- Biosynthesis of nucleotide sugars (map01250)

## Modules
- CDP-Tyv biosynthesis, Glc-1P => CDP-Par => CDP-Tyv (M01029)
- CDP-Abe biosynthesis, Glc-1P => CDP-Abe (M01030)
- CDP-Asc biosynthesis, Glc-1P => CDP-Asc (M01031)

## Functional classification
- Enzymes > 4. Lyases > 4.2  Carbon-oxygen lyases > 4.2.1  Hydro-lyases > 4.2.1.45  CDP-glucose 4,6-dehydratase

## Genes in model organisms
- Synechocystis sp. PCC 6803: rfbG

## Cross-references
- COG: COG0451
- GO: 0047733

## References
- Jiang XM et al. Structure and sequence of the rfb (O antigen) gene cluster of Salmonella serovar typhimurium (strain LT2). Mol Microbiol 5:695-713 (1991) PMID:1710759
